Organism: Meiothermus ruber

Sub-pathway: L-glutamate 5-semialdehyde from L-glutamate
Step 1 of 2: Glutamate 5-kinase, gene proB, UniProt Q9ZG98, EC 2.7.2.11
  L-glutamate + ATP = L-glutamyl 5-phosphate + ADP [RHEA:14877]
  Location: Cytoplasm
  Evidence for the pathway: by sequence model
Step 2 of 2: Gamma-glutamyl phosphate reductase, gene proA, UniProt O86053, EC 1.2.1.41
  L-glutamate 5-semialdehyde + phosphate + NADP(+) = L-glutamyl 5-phosphate + NADPH + H(+) [RHEA:19541]
  Location: Cytoplasm
  Function: Catalyzes the NADPH-dependent reduction of L-glutamate 5-phosphate into L-glutamate 5-semialdehyde and phosphate. The product spontaneously undergoes cyclization to form 1-pyrroline-5-carboxylate.
  Evidence for the pathway: by sequence model

Pathway: L-proline biosynthesis (amino-acid biosynthesis) in Meiothermus ruber.
